Complex: Reg1p/Glc7p complex
Organism: Saccharomyces cerevisiae S288C
Source: CYC2008 curated catalogue

Subunits:
GLC7
REG1

Method: Two-hybrid,Affinity Capture-Western
References: PMID 8846786